Loperamide Metabolism (SMP0125326, PW126873)

Organism: Homo sapiens
Category: Metabolic

Summary
Loperamide is an antidiarrheal used for general diarrhea and chronic diarrhea. Loperamide is taken orally as a pill. It is transported from the intestine into the intestinal epithelial cell possibly via solute carrier family 15 member 1, one of 3 drug transporters into epithelial cells. It is then transported into blood vessels via ATP-binding cassette sub-family C member 3. In the blood it travels to the target cells via the loperamide pathway as well as to the liver where it is transported into the liver hepatic cell vis P-glycoprotein. On the endoplasmic reticulum membrane loperamide is metabolized by Cytochrome P450 3A4, Cytochrome P450 2D6, Cytochrome P450 2C8, or Cytochrome P450 2B6 into N-Desmethyloperamide. The majority of loperamide is metabolized, but some leaves the liver with the metabolite N-Desmethyloperamide. They are transported into the bile ducts through the P-glycoprotein transporter. In the bile ducts they are then transported to the intestines where they are both excreted through the feces.

Proteins
Solute carrier family 22 member 1 (SLC22A1, O15245); Canalicular multispecific organic anion transporter 2 (ABCC3, O15438); Cytochrome P450 2B6 (CYP2B6, P20813)

Genes in the diagram
ABCB1

Compounds and other labels in the diagram
Loperamide

References
PMID 29126136, PMID 11470993, PMID 15190123, PMID 2573390, PMID 11668219, PMID 3500169, PMID 3697070, PMID 2574001, PMID 15768052, PMID 21289075, PMID 11181494, PMID 3460094, PMID 3267210, PMID 11388889, PMID 14697261, PMID 15499200, PMID 9813153, PMID 9738950, PMID 9827529